centrosomal protein CEP135
KEGG ortholog K16461
Symbol: CEP135, CEP4

[Diseases]
* Primary microcephaly (H00269)

[Functional classification]
* KEGG Orthology (KO) > Brite Hierarchies > Protein families: genetic information processing > Chromosome and associated proteins
* KEGG Orthology (KO) > Brite Hierarchies > Protein families: signaling and cellular processes > Cilium and associated proteins
* Chromosome and associated proteins > Eukaryotic type > Centrosome formation proteins > Centriole proteins
* Chromosome and associated proteins > Eukaryotic type > Centrosome formation proteins > Centrosome duplication proteins > Centriole replication proteins
* Cilium and associated proteins > Primary cilia and associated proteins > Other primary cilia associated proteins

[Genes in model organisms]
* Homo sapiens (human): CEP135
* Mus musculus (house mouse): Cep135
* Drosophila melanogaster (fruit fly): Cep135
* Rattus norvegicus (rat): Cep135
* Danio rerio (zebrafish): cep135

[References]
* Kim K et al. A novel function of CEP135 as a platform protein of C-NAP1 for its centriolar localization. Exp Cell Res 314:3692-700 (2008) doi:10.1016/j.yexcr.2008.09.016
* Kleylein-Sohn J et al. Plk4-induced centriole biogenesis in human cells. Dev Cell 13:190-202 (2007) doi:10.1016/j.devcel.2007.07.002
